Type: small molecule
Organism: Homo sapiens

Curated causal relations that act on it:
MTHFD1 (C-1-tetrahydrofolate synthase, cytoplasmic) up-regulates the quantity of [this small molecule] by chemical modification.
  Evidence (PMID 18767138; in vitro): Methylenetetrahydrofolate dehydrogenase)methenyltetrahydrofolate cyclohydrolase)formyltetrahydrofolate synthetase (MTHFD1) is a trifunctional enzyme that interconverts tetrahydrofolate (THF) derivatives for nucleotide synthesis. The Arg653Gln substitution is located in the synthetase domain, which catalyzes the magnesium adenosine triphosphate (MgATP)-dependent production of formylTHF from THF and [this small molecule]

MTHFD1L (Monofunctional C1-tetrahydrofolate synthase, mitochondrial) up-regulates the quantity of [this small molecule] by chemical modification.
  Evidence (PMID 16171773; Homo sapiens): A human mitochondrial isozyme of C1-tetrahydrofolate (THF) synthase was previously identified by its similarity to the human cytoplasmic C1-THF synthase. All C1-THF synthases characterized to date, from yeast to human, are trifunctional, containing the activities of 5,10-methylene-THF dehydrogenase, 5,10-methenyl-THF cyclohydrolase, and 10-formyl-THF synthetase. Here we report on the enzymatic characterization of the recombinant human mitochondrial isozyme. Enzyme assays of purified human mitochondrial C1-THF synthase protein revealed only the presence of 10-formyl-THF synthetase activity.

10-formyltetrahydrofolate(2-) (small molecule) up-regulates the quantity of [this small molecule] as its precursor.
  Evidence (PMID 18767138; Homo sapiens): Methylenetetrahydrofolate dehydrogenase)methenyltetrahydrofolate cyclohydrolase)formyltetrahydrofolate synthetase (MTHFD1) is a trifunctional enzyme that interconverts tetrahydrofolate (THF) derivatives for nucleotide synthesis. The Arg653Gln substitution is located in the synthetase domain, which catalyzes the magnesium adenosine triphosphate (MgATP)-dependent production of formylTHF from THF and [this small molecule]

Regulated entity: formate
Identifier: CHEBI:15740